Data on one enzyme class from the literature (BRENDA) (part 3 of 6)
Reaction: Carbamoyl phosphate + L-aspartate = phosphate + N-Carbamoyl-L-aspartate
Reaction and mechanism in Vigna radiata var. radiata: carbamoyl phosphate + L-aspartate = phosphate + N-carbamoyl-L-aspartate (reaction mechanism) [Jacobson 1973, Savithri 1978, Ong 1972]; carbamoyl phosphate + L-aspartate = phosphate + N-carbamoyl-L-aspartate (kinetic data suggest an ordered bi bi mechanism) [Ong 1972]
Natural substrates and products in Vigna radiata var. radiata: carbamoylphosphate + L-aspartate -> phosphate + N-carbamoyl-L-aspartate [Jacobson 1973, Rao 1979, Prasad 1984, Savithri 1978, Achar 1974, Ong 1972]
Substrates and products in Vigna radiata var. radiata: carbamoyl phosphate + L-aspartate -> phosphate + N-carbamoyl-L-aspartate [Jacobson 1973, Rao 1979, Prasad 1984, Savithri 1978, Ong 1972]; carbamoyl phosphate + L-aspartate -> phosphate + N-carbamoyl-L-aspartate (specific for L-aspartate) [Achar 1974]
Inhibitors (-) in Vigna radiata var. radiata: GTP [Jacobson 1973]; N-(Phosphonoacetyl)-L-aspartate [Jacobson 1973]; UTP [Jacobson 1973, Ong 1972]; succinate [Rao 1979, Savithri 1978, Achar 1974]; UMP (0.8 mM, 85% inhibition) [Rao 1979]; UMP [Prasad 1984, Ong 1972]; acetyl phosphate [Savithri 1978]; carbamoyl aspartate (noncompetitive vs. carbamoyl phosphate and aspartate) [Savithri 1978]; N-(Phosphonoacetyl)-L-aspartate (competitive vs. carbamoyl phosphate, noncompetitive vs. aspartate) [Savithri 1978]; phosphate (competitive vs. carbamoyl phosphate, noncompetitive vs. aspartate) [Savithri 1978]; 5'-UMP (2'-UMP and 3'-UMP have no effect) [Achar 1974]; ATP (1 mM, 40% inhibition) [Achar 1974]; GTP (1 mM, 20% inhibition) [Achar 1974]; Maleate [Achar 1974]; UDP (1 mM, 45% inhibition) [Achar 1974]; UMP (1 mM, 75% inhibition) [Achar 1974]; UTP (1 mM, 40% inhibition) [Achar 1974]; carbamoyl aspartate [Ong 1972]; Guanidine-HCl (800 mM, almost complete inhibition) [Ong 1972]; p-chloromercuribenzoate (6 mM, almost complete inhibition) [Ong 1972]; phosphate [Ong 1972]; succinate (activator at low concentrations of both succinate and aspartate, inhibitor at high succinate concentrations and at high aspartate concentrations) [Ong 1972]; Urea (2.5 M, almost complete inhibition) [Ong 1972]
Ki in Vigna radiata var. radiata: 1.6 mM for succinate [Rao 1979]
KM in Vigna radiata var. radiata: 0.091 mM for Carbamoyl phosphate [Ong 1972]; 1.7 mM for L-aspartate [Ong 1972]
Specific activity in Vigna radiata var. radiata: 0.2 µmol/min/mg [Rao 1979]; 2.7 µmol/min/mg [Achar 1974]; 0.35 µmol/min/mg [Ong 1972]
Source tissue in Vigna radiata var. radiata: germ [Jacobson 1973]; seedling [Jacobson 1973, Rao 1979, Prasad 1984, Savithri 1978, Achar 1974]
Subunits in Vigna radiata var. radiata: x * 17000 + x * 34000, SDS-PAGE [Rao 1979]; hexamer (6 * 20600) [Prasad 1984]
Molecular weight in Vigna radiata var. radiata: 93000 Da [Jacobson 1973]; 17000 Da (x * 17000 + x * 34000, SDS-PAGE) [Rao 1979]; 34000 Da (x * 17000 + x * 34000, SDS-PAGE) [Rao 1979]; 128000 Da [Rao 1979]; 20600 Da (6 * 20600) [Prasad 1984]; 128000 Da (gel filtration, sedimentation data) [Achar 1974]; 83000 Da (gel filtration) [Ong 1972]; 93000 Da (glycerol gradient) [Ong 1972]
pH optimum in Vigna radiata var. radiata: 10.2 [Jacobson 1973]; 8 (maxima at pH 8.0 and pH 10.2) [Achar 1974]; 10.2 (maxima at pH 8.0 and pH 10.2) [Achar 1974]; 10.5 [Ong 1972]
Temperature range in Vigna radiata var. radiata: 30-75 °C (approx. 70% of maximal activity at 30°C, approx. 30% of maximal activity at 75°C) [Achar 1974]
Thermal stability in Vigna radiata var. radiata: 50 °C (5 min, no loss of activity) [Achar 1974]; 55 °C (5 min, 20% loss of activity) [Achar 1974]; 60 °C (5 min, 50% loss of activity) [Achar 1974]
Stability in Vigna radiata var. radiata: purified enzyme is inactivated if stored frozen [Achar 1974]; phosphate required for maximum stability [Ong 1972]; presence of 20 mM potassium phosphate as well as 10% v/v glycerol is required for maintenance of activity of the purified enzyme [Ong 1972]
Storage in Vigna radiata var. radiata: 0-4°C, 1-2 days [Achar 1974]
Purification in Vigna radiata var. radiata: ammonium sulfate, aspartate-Sepharose [Rao 1979]; MnSO4, ammonium sulfate, DEAE-cellulose, Sephadex G-100 [Achar 1974]; ammonium sulfate, DEAE-cellulose, DEAE-Sephadex, Sephadex G-200, partially purified [Ong 1972]
Reaction and mechanism in Enterococcus faecalis: carbamoyl phosphate + L-aspartate = phosphate + N-carbamoyl-L-aspartate (reaction mechanism) [Jacobson 1973, Chang 1978, Chang 1974b]
Natural substrates and products in Enterococcus faecalis: carbamoylphosphate + L-aspartate -> phosphate + N-carbamoyl-L-aspartate [Jacobson 1973, Chang 1978, Chang 1974a, Chang 1974b]
Substrates and products in Enterococcus faecalis: carbamoyl phosphate + L-aspartate -> phosphate + N-carbamoyl-L-aspartate [Jacobson 1973, Chang 1978, Chang 1974a, Chang 1974b]
Activators (+) in Enterococcus faecalis: 4-aminobutyrate (400% activation) [Chang 1978]; beta-Alanine (600% activation) [Chang 1978]; Butyrate (5700% activation) [Chang 1978]; Carbamoyl-beta-alanine (5000% activation) [Chang 1978]; D-Aspartate (5700% activation) [Chang 1978]; formate (activates) [Chang 1978]; Isobutyrate (5800% activation) [Chang 1978]; L-2-aminobutyrate (1400% activation) [Chang 1978]; L-alanine (800% activation) [Chang 1978]; every type of anion tested, including ATP and CTP can stimulate the reaction to a certain extent [Chang 1978]; propionate (5600% activation) [Chang 1978]; 4-aminobutyrate [Chang 1974a]; Aminoethanol (activates) [Chang 1974a]; Butyrate [Chang 1974a]; Carbamoyl-beta-alanine [Chang 1974a]; formate [Chang 1974a]; Hydroxylamine-HCl (30 mM, 2120% activation) [Chang 1974a]; Imidazole-HCl (30 mM, 2710% activation) [Chang 1974a]; Isobutyrate [Chang 1974a]; L-2-aminobutyrate [Chang 1974a]; at high aspartate levels addition of an activator has no effect [Chang 1974a]; NaCl (30 mM, 1730% activation) [Chang 1974a]; NH4Cl (30 mM, 2710% activation) [Chang 1974a]; propionate [Chang 1974a]; Triethanolamine-HCl (30 mM, 1950% activation) [Chang 1974a]; Tris-HCl (30 mM, 2620% activation) [Chang 1974a]
Inhibitors (-) in Enterococcus faecalis: diphosphate [Jacobson 1973, Chang 1974b]; HgCl2 (0.001 mM, 50% inhibition) [Chang 1978]; Mersalyl (0.01 mM, 50% inhibition) [Chang 1978]; p-mercuribenzoate (0.01 mM, 50% inhibition) [Chang 1978]; carbamoyl aspartate [Chang 1974b]; carbamoylaspartate [Chang 1974b]; Maleate [Chang 1974b]; phosphate [Chang 1974b]
Ki in Enterococcus faecalis: 0.9 mM for diphosphate (competitive vs. carbamoyl phosphate) [Chang 1974b]; 1 mM for Maleate (competitive vs. L-aspartate) [Chang 1974b]; 5 mM for phosphate (competitive vs. carbamoyl phosphate) [Chang 1974b]; 7 mM for carbamoyl aspartate (competitive vs. carbamoyl phosphate) [Chang 1974b]; 13 mM for carbamoylaspartate (noncompetitive vs. carbamoyl phosphate) [Chang 1974b]; 14 mM for phosphate (competitive vs. L-aspartate) [Chang 1974b]; 15 mM for carbamoyl aspartate (competitive vs. L-aspartate) [Chang 1974b]
KM in Enterococcus faecalis: 0.2 mM for Carbamoyl phosphate (at high salt concentrations) [Chang 1978]; 0.0077 mM for Carbamoyl phosphate [Chang 1974b]; 10 mM for L-aspartate [Chang 1974b]
Specific activity in Enterococcus faecalis: 350 µmol/min/mg [Chang 1978, Chang 1974a]
Subunits in Enterococcus faecalis: tetramer (4 * 32500, SDS-PAGE) [Chang 1978]; tetramer [Chang 1974a]
Molecular weight in Enterococcus faecalis: 120000-140000 Da [Jacobson 1973]; 32500 Da (4 * 32500, SDS-PAGE) [Chang 1978]; 125000 Da (sucrose density gradient centrifugation) [Chang 1978]; 128000 Da (sedimentation equilibrium) [Chang 1978, Chang 1974a]
pH stability in Enterococcus faecalis: 6.6 (stable) [Chang 1978]; 6.6 [Chang 1974a]
Storage in Enterococcus faecalis: -20°C, 0.1-1 mg protein/ml, at least 2 years, no loss of activity 4°C, 0.1-1 mg/ml, at least 2 months, no loss of activity [Chang 1978, Chang 1974a]
Purification in Enterococcus faecalis: pH 4.8, hydroxylapatite, ammonium sulfate, DEAE-Sephadex [Chang 1978]
Renaturation in Enterococcus faecalis: 4% of original activity is restored [Chang 1974a]
Reaction and mechanism in Bacillus subtilis: carbamoyl phosphate + L-aspartate = phosphate + N-carbamoyl-L-aspartate (reaction mechanism) [Jacobson 1973, Brabson 1985]; carbamoyl phosphate + L-aspartate = phosphate + N-carbamoyl-L-aspartate (the catalytic cycle of ATCase leads from the ordered binding of the substrates to the formation and decomposition of the tetrahedral intermediate and to the ordered release of the products from the active site, ordered-binding mechanism, detailed overview) [Harris 2011]
Natural substrates and products in Bacillus subtilis: carbamoylphosphate + L-aspartate -> phosphate + N-carbamoyl-L-aspartate [Jacobson 1973, Brabson 1975, Brabson 1985, Baker 1995]; L-aspartate + carbamoyl phosphate -> phosphate + N-carbamoyl-L-aspartate [Harris 2011]
Substrates and products in Bacillus subtilis: carbamoyl phosphate + L-aspartate -> phosphate + N-carbamoyl-L-aspartate [Jacobson 1973, Brabson 1975, Brabson 1985, Baker 1995]; L-aspartate + carbamoyl phosphate -> phosphate + N-carbamoyl-L-aspartate (carbamoyl phosphate binding structure, in silico docking and electrostatic calculations, overview) [Harris 2011]
Activators (+) in Bacillus subtilis: acetate (25 mM, 2.3fold activation) [Baker 1995]; activity is not regulated by nucleotide triphosphates [Baker 1995]
Inhibitors (-) in Bacillus subtilis: N-(Phosphonoacetyl)-L-aspartate [Jacobson 1973, Brabson 1985]; N-phosphonacetyl-L-aspartate (a bisubstrate/transition state analogue, binding structure, in silico docking and electrostatic calculations, overview) [Harris 2011]
Ki in Bacillus subtilis: 0.000006 mM for N-(Phosphonoacetyl)-L-aspartate [Brabson 1985]
KM in Bacillus subtilis: 0.11 mM for Carbamoyl phosphate [Brabson 1985, Baker 1995]; 7 mM for L-aspartate [Brabson 1985]; enzyme exhibits Michaelis-Menten kinetics for both of its substrates [Baker 1995]; 7 mM for aspartate [Baker 1995]
Specific activity in Bacillus subtilis: 560 µmol/min/mg [Brabson 1985]; 148.3 µmol/min/mg (recombinant enzyme) [Baker 1995]; 333 µmol/min/mg (recombinant enzyme, in the presence of 50 mM Tris-acetate) [Baker 1995]
Function in Bacillus subtilis: malfunction (analysis of the conformational changes shows that there is a lack of cooperativity in trimeric ATCases that do not possess regulatory subunits) [Harris 2011]; metabolism (ATCase catalyzes one of the first reactions in pyrimidine nucleotide biosynthesis) [Harris 2011]
Subunits in Bacillus subtilis: trimer (3 * 33500, SDS-PAGE, sedimemtation equilibrium analysis of protein dissolved in 6 M guanidine hydrochloride) [Brabson 1975]; trimer [Brabson 1985]
Molecular weight in Bacillus subtilis: 33500 Da (3 * 33500, SDS-PAGE, sedimemtation equilibrium analysis of protein dissolved in 6 M guanidine hydrochloride) [Brabson 1975]; 102000 Da (sedimentation velocity and sedimentation equilibrium analysis) [Brabson 1975]
pH optimum in Bacillus subtilis: 8.5 [Jacobson 1973, Brabson 1975, Brabson 1985]
pH stability in Bacillus subtilis: 6 (unstable below) [Brabson 1985]
Thermal stability in Bacillus subtilis: carboxylic acids e.g. acetic acid, citric acid and high ionic strength, 200 mM KCl, protect against thermal denaturation at 65-70°C [Brabson 1985]; 25 °C (quite stable) [Brabson 1985]
Stability in Bacillus subtilis: carbamoyl phosphate protects against proteolysis [Brabson 1985]; carboxylic acids, e.g. acetic acid, citric acid and high ionic strength, 200 mM KCl, protect against thermal denaturation at 65-70°C [Brabson 1985]; unstable in very dilute solutions [Brabson 1985]
Storage in Bacillus subtilis: -10°C -20°C, many months, no loss of activity [Brabson 1985]
Crystal structure in Bacillus subtilis: 50 mM Tis-HCl, pH 8.1, 70% ammonium sulfate [Brabson 1985]; purified recombinant enzyme alone or complex with substrate carbamoyl phosphate or inhibitor N-phosphonacetyl-L-aspartate, hanging drop vapor diffusion method, 12 mg/ml protein is mixed with an equal volume of crystallization buffer containing 1.7 M (NH4)2SO4, 0.1 M Tris-HCl, pH 8.5, and 2.0% PEG 200, and equilibratopn over a reservoir of 0.5 ml of crystallization buffer at 20°C, 1 week, for substrate bound enzyme the crystals are soaked in mother liquor containing the ligand at 13.3 mM, for inhibitor bound form, the enzyme is crystallized as described using crystallization buffer containing 0.1 M potassium bromide, 0.1 M N-cyclohexyl-3-aminopropanesulfonic acid, pH 10.0, and 18% PEG 8000, 20°C, 1 week, X-ray diffraction structure determination and analysis at 2.1-2.6 A resolution [Harris 2011]
Cloning in Bacillus subtilis: overexpression in Escherichia coli [Baker 1995]; ATCase overexpression in Escherichia coli strain strain EK1104 [Harris 2011]
Purification in Bacillus subtilis: protamine sulfate, heat treatment, ammonium sulfate, Sephadex G-150, DEAE-Sephadex, DEAE-cellulose [Brabson 1985]; Q-Sepharose, Matrex gel Red A, Matrex Phenyl Cellufine [Baker 1995]; recombinant enzyme from Escherichia coli strain EK114 by anion exchange chromatography, ammonium sulfate fractionation, and hydrophobic interaction chromatography [Harris 2011]
Reaction and mechanism in Pyrococcus abyssi: carbamoyl phosphate + L-aspartate = phosphate + N-carbamoyl-L-aspartate (cooperative mechanism of substrate binding) [Van Boxstael 2005]
Natural substrates and products in Pyrococcus abyssi: carbamoylphosphate + L-aspartate -> phosphate + N-carbamoyl-L-aspartate [Purcarea 1994, Van Boxstael 2003]; carbamoyl phosphate + L-aspartate -> phosphate + N-carbamoyl-L-aspartate (there is no preferential partitioning of carbamoyl phosphate between the arginine and pyrimidine biosynthetic pathways. Channeling must occur during the dynamic association of coupled enzymes pairs. The interaction of carbamoyl-phosphate synthetase/aspartate transcarbamoylase is demonstrated by the unexpectedly weak inhibition of the coupled reaction by the bisubstrate analog, N-(phosphonacetyl)-L-aspartate. In the coupled reaction, the effective concentration of carbamoyl phosphate in the vicinity of the aspartate transcarbamoylase active site is 96fold higher than the concentration in the bulk phase. Channeling probably plays an essential role in protecting this very unstable intermediate of metabolic pathways performing at extreme temperatures) [Purcarea 1999]
Substrates and products in Pyrococcus abyssi: carbamoyl phosphate + L-aspartate -> phosphate + N-carbamoyl-L-aspartate [Purcarea 1994, Van Boxstael 2003, Van Boxstael 2005]
Activators (+) in Pyrococcus abyssi: ATP [Purcarea 1994]; N-(Phosphonoacetyl)-L-aspartate (at concentrations below 0.001 mM) [Purcarea 1994]; succinate (low concentrations, 35% activation in the presence of 2 mM aspartate) [Purcarea 1994]; ATP (allosteric activator, up to 35% increase in Vmax) [Van Boxstael 2005]; kinetic analysis of properties of allosteric effectors alone and in combination with each other [Van Boxstael 2005]
Inhibitors (-) in Pyrococcus abyssi: CTP [Purcarea 1994]; 50% inhibition at 80 MPa; not inhibited by phosphonoacetate, diphosphate or phosphate [Purcarea 1994]; N-(Phosphonoacetyl)-L-aspartate (0.011 mM, 50% inhibition, low concentrations activate) [Purcarea 1994]; UTP [Purcarea 1994]; N-(Phosphonoacetyl)-L-aspartate (0.002 mM, 50% inhibition of catalytic subunit) [Van Boxstael 2003]; CTP (allosteric inhibitor) [Van Boxstael 2005]; kinetic analysis of properties of allosteric effectors alone and in combination with each other [Van Boxstael 2005]; UTP (allosteric inhibitor) [Van Boxstael 2005]; N-(phosphonacetyl)-L-aspartate (there is no preferential partitioning of carbamoyl phosphate between the arginine and pyrimidine biosynthetic pathways. Channeling must occur during the dynamic association of coupled enzymes pairs. The interaction of carbamoyl-phosphate synthetase/aspartate transcarbamoylase is demonstrated by the unexpectedly weak inhibition of the coupled reaction by the bisubstrate analog, N-(phosphonacetyl)-L-aspartate) [Purcarea 1999]
KM in Pyrococcus abyssi: sigmoidal saturation curve for carbamoylphosphate and aspartate [Purcarea 1994]; 0.038 mM for Carbamoyl phosphate (recombinant catalytic subunit, at 37°C) [Van Boxstael 2003]; 12.3 mM for L-aspartate (recombinant catalytic subunit, at 30°C) [Van Boxstael 2003]; 14.1 mM for L-aspartate (recombinant catalytic subunit, at 45°C) [Van Boxstael 2003]; 15.5 mM for L-aspartate (recombinant catalytic subunit, at 37°C) [Van Boxstael 2003]; 19.7 mM for L-aspartate (recombinant catalytic subunit, at 55°C) [Van Boxstael 2003]; 0.005 mM for Carbamoyl phosphate (37°C) [Van Boxstael 2005]
Subunits in Pyrococcus abyssi: dodecamer (6 * 35000 + 6 * 17000, 2C3/3R2 holoenzyme, calculated) [Van Boxstael 2005]
Molecular weight in Pyrococcus abyssi: 17000 Da (6 * 35000 + 6 * 17000, 2C3/3R2 holoenzyme, calculated) [Van Boxstael 2005]; 35000 Da (6 * 35000 + 6 * 17000, 2C3/3R2 holoenzyme, calculated) [Van Boxstael 2005]; 301000 Da (gel filtration) [Van Boxstael 2005]
pH optimum in Pyrococcus abyssi: 9 [Purcarea 1994]
Thermal stability in Pyrococcus abyssi: 90 °C (no loss of activity after 6 h) [Purcarea 1994]; 90 °C (catalytic subunit, half-life: 80 min, half-life of holenzyme: 240 min) [Van Boxstael 2003]; 98 °C (half-life of the holoenzyme is 2.5 times higher than that of the catalytic subunit) [Van Boxstael 2003]; 90 °C (half-life 260 min) [Van Boxstael 2005]; 94 °C (half-life 190 min) [Van Boxstael 2005]; 98 °C (half-life 100 min) [Van Boxstael 2005]
Crystal structure in Pyrococcus abyssi: hanging-drop vapour-diffusion, 0.002 ml of enzyme solution, 7 mg/ml, in 20 mM Tris-HCl, pH 8.2, 2 mM 2-mercaptoethanol, 300 mM NaCl, is mixed with 0.002 ml reservoir solution consisting of 1.4 M citrate, pH 6.8, X-ray structure to 1.8 A resolution [Van Boxstael 2003]
Cloning in Pyrococcus abyssi: expression of catalytic subunit in Escherichia coli [Van Boxstael 2003]
Purification in Pyrococcus abyssi: ion-exchange, gel filtration [Purcarea 1994]
Natural substrates and products in Homo sapiens: carbamoyl phosphate + L-aspartate -> phosphate + N-carbamoyl-L-aspartate [Lei 2020a, Ruiz-Ramos 2016]
Inhibitors (-) in Homo sapiens: N-phosphonoacetyl-L-aspartate (binding structure, overview) [Ruiz-Ramos 2013]; 4-(3-methyl-2,4,6-trioxo-2,3,4,5,6,11-hexahydro-1H-indeno[2',1':5,6]pyrido[2,3-d]pyrimidin-5-yl)phenyl 2-(1,3-dioxo-1,3-dihydro-2H-isoindol-2-yl)propanoate [Lei 2020a]; 5-([6-[(2E)-2-([2-[(2,4-dichlorophenyl)methoxy]phenyl]methylidene)hydrazinyl][1,2,5]oxadiazolo[3,4-b]pyrazin-5-yl]amino)-1,3-dihydro-2H-benzimidazol-2-one [Lei 2020a]; not inhibited by fluorouracil [Lei 2020a]; YD19 [Lei 2020a]; YD21 [Lei 2020a]; N-phosphonacetyl-L-aspartate [Ruiz-Ramos 2016]
IC50 in Homo sapiens: 0.0041 mM for 5-([6-[(2E)-2-([2-[(2,4-dichlorophenyl)methoxy]phenyl]methylidene)hydrazinyl][1,2,5]oxadiazolo[3,4-b]pyrazin-5-yl]amino)-1,3-dihydro-2H-benzimidazol-2-one (pH and temperature not specified in the publication) [Lei 2020a]; 0.0154 mM for 4-(3-methyl-2,4,6-trioxo-2,3,4,5,6,11-hexahydro-1H-indeno[2',1':5,6]pyrido[2,3-d]pyrimidin-5-yl)phenyl 2-(1,3-dioxo-1,3-dihydro-2H-isoindol-2-yl)propanoate (pH and temperature not specified in the publication) [Lei 2020a]
KM in Homo sapiens: 0.7 mM for Carbamoyl phosphate (pH and temperature not specified in the publication) [Lei 2020a]
Function in Homo sapiens: evolution (in animals, CPSase, ATCase and DHOase are part of a 243 kDa multifunctional polypeptide named CAD) [Ruiz-Ramos 2013]; physiological function (upregulation of CAD, comprising CPSase, ATCase and DHOase activities, is essential for normal and tumour cell proliferation) [Ruiz-Ramos 2013]
Source tissue in Homo sapiens: A-549 cell [Lei 2020a]; HeLa cell [Lei 2020a]; Hep-G2 cell [Lei 2020a]; MCF-7 cell [Lei 2020a]; PC-3 cell [Lei 2020a]
Variants in Homo sapiens: G128A/G130A (the mutant loses almost all activity) [Lei 2020a]; G130A (the mutant retains some activity) [Lei 2020a]; G132A (the mutation completely abolishes enzyme activity) [Lei 2020a]; G166A (the mutant retains some activity) [Lei 2020a]; G166P (the mutant loses almost all activity) [Lei 2020a]; D1958A (the mutant shows 2.5fold reduced activity compared to the wild type enzyme) [Ruiz-Ramos 2016]; E1954A (the mutant shows 4fold reduced activity compared to the wild type enzyme) [Ruiz-Ramos 2016]; R2024Q (the mutation virtually inactivates the enzyme, reducing the activity about 1000fold) [Ruiz-Ramos 2016]
Subunits in Homo sapiens: homotrimer (3 * 34800, detagged isolated recombinant enzyme, SDS-PAGE) [Ruiz-Ramos 2013]; homotrimer [Ruiz-Ramos 2016]
Molecular weight in Homo sapiens: 34800 Da (3 * 34800, detagged isolated recombinant enzyme, SDS-PAGE) [Ruiz-Ramos 2013]; 102000 Da (detagged isolated recombinant enzyme, gel filtration) [Ruiz-Ramos 2013]
Crystal structure in Homo sapiens: purified detagged isolated recombinant huATCase, free or in complex with inhibitor N-phosphonoacetyl-L-aspartate, 1.5 mg/ml protein, 0.1 M Tris pH 8.5, 6% PEG 8000, and 9% ethylene glycol is mixed with 0.1 M CAPS pH 10, 150 mM NaCl or 1.5 mg ml1 and 10 mM ZnCl2, 15% PEG 6000, 50 mM sodium acetate pH 4.8, and 0.5 mM inhibitor, X-ray diffraction structure determination and analysis at 2.1 A resolution [Ruiz-Ramos 2013]; free enzyme and bound to carbamoyl phosphate or N-phosphonacetyl-L-aspartate [Ruiz-Ramos 2016]
Cloning in Homo sapiens: recombinant expression of the enzyme as part of the N-terminal His6-tagged maltose-binding fusion protein CAD complex in Escherichia coli strain BL21(DE3) pLysS cells [Ruiz-Ramos 2013]; expressed in Escherichia coli BL21(DE3) cells [Lei 2020a]
Purification in Homo sapiens: recombinant enzyme from the N-terminal His6-tagged maltose-binding fusion protein CAD complex from Escherichia coli strain BL21(DE3) pLysS cells by ncikel affinity chromatography, ion-exchange chromatography, tag cleavage, and gel filtration. Three extra residues are left at the N-terminus of huATCase (GPM1915SP) after removal of the tag [Ruiz-Ramos 2013]; Ni-NTA column chromatography and Superdex 200 gel filtration [Lei 2020a]; HiTrap heparin column chromatography [Ruiz-Ramos 2016]
Reaction and mechanism in Pseudomonas fluorescens: carbamoyl phosphate + L-aspartate = phosphate + N-carbamoyl-L-aspartate (reaction mechanism) [Jacobson 1973]
Natural substrates and products in Pseudomonas fluorescens: carbamoylphosphate + L-aspartate -> phosphate + N-carbamoyl-L-aspartate [Jacobson 1973, Adair 1978, Adair 1972]
Substrates and products in Pseudomonas fluorescens: carbamoyl phosphate + L-aspartate -> phosphate + N-carbamoyl-L-aspartate [Jacobson 1973, Adair 1978, Adair 1972]
Inhibitors (-) in Pseudomonas fluorescens: CTP [Jacobson 1973, Adair 1978, Adair 1972]; diphosphate [Jacobson 1973, Adair 1978, Adair 1972]; nucleotides [Jacobson 1973]; UTP [Jacobson 1973, Adair 1978, Adair 1972]; ATP [Adair 1978, Adair 1972]; CDP [Adair 1978, Adair 1972]; phosphate [Adair 1978, Adair 1972]; ribose-5-P [Adair 1978, Adair 1972]
Ki in Pseudomonas fluorescens: 0.0004 mM for diphosphate (when carbamoyl phosphate is limiting) [Adair 1978]; 0.007 mM for CTP (when carbamoyl phosphate is limiting) [Adair 1978]; 0.0085 mM for ATP (when carbamoyl phosphate is limiting) [Adair 1978]; 0.0085 mM for UTP (when carbamoyl phosphate is limiting) [Adair 1978]; 0.1 mM for phosphate (when carbamoyl phosphate is limiting) [Adair 1978]; 0.1 mM for CDP (when carbamoyl phosphate is limiting) [Adair 1978]; 1.5 mM for ribose-5-P (when carbamoyl phosphate is limiting) [Adair 1978]; 0.0004 mM for diphosphate [Adair 1972]; 0.007 mM for CTP [Adair 1972]; 0.0085 mM for ATP [Adair 1972]; 0.0085 mM for UTP [Adair 1972]; 0.1 mM for phosphate [Adair 1972]; 0.1 mM for CDP [Adair 1972]; 1.5 mM for ribose-5-P [Adair 1972]
KM in Pseudomonas fluorescens: 0.014 mM for Carbamoyl phosphate [Adair 1972]; 2.75 mM for L-aspartate [Adair 1972]
Specific activity in Pseudomonas fluorescens: 3.16 µmol/min/mg [Adair 1972]
Subunits in Pseudomonas fluorescens: dimer (2 * 180000, SDS-PAGE) [Adair 1978, Adair 1972]
Molecular weight in Pseudomonas fluorescens: 360000 Da [Jacobson 1973, Adair 1972]; 180000 Da (2 * 180000, SDS-PAGE) [Adair 1978, Adair 1972]; 360000 Da (sedimentation equilibrium) [Adair 1978]
pH optimum in Pseudomonas fluorescens: 8.5 [Jacobson 1973, Adair 1972]
pH range in Pseudomonas fluorescens: 7.5-9.5 [Adair 1972]
Thermal stability in Pseudomonas fluorescens: 60 °C (loss of approx. 60% activity after 20°C) [Adair 1972]
Purification in Pseudomonas fluorescens: Streptomycin sulfate, ammonium sulfate, Sephadex G-200, hydroxylapatite, preparative gel electrophoresis [Adair 1978]
Renaturation in Pseudomonas fluorescens: dialysis after SDS-denaturation, 1% of original activity is restored [Adair 1978, Adair 1972]

Enzyme: EC 2.1.3.2: aspartate carbamoyltransferase.
Protein in Vigna radiata var. radiata: mung bean [Jacobson 1973]; studied in [Rao 1979, Prasad 1984, Savithri 1978, Achar 1974, Ong 1972]
Protein in Enterococcus faecalis: studied in [Jacobson 1973, Chang 1978, Chang 1974a, Chang 1974b]
Protein in Bacillus subtilis: studied in [Jacobson 1973, Brabson 1975, Brabson 1985, Baker 1995]; pyrB (P05654) [Harris 2011]
Names used in Bacillus subtilis: aspartate transcarbamoylase [Harris 2011]; ATCase [Harris 2011]
Protein in Pyrococcus abyssi: studied in [Purcarea 1994]; pyrB (P77918) [Van Boxstael 2003, Purcarea 1999]; recombinant protein [Van Boxstael 2005]
Names used in Pyrococcus abyssi: ATCase [Purcarea 1999]
Protein in Homo sapiens: CAD (P27708) [Ruiz-Ramos 2013, Ruiz-Ramos 2016]; studied in [Lei 2020a]
Names used in Homo sapiens: aspartate transcarbamoylase [Ruiz-Ramos 2013, Lei 2020a]; ATCase [Ruiz-Ramos 2013, Lei 2020a, Ruiz-Ramos 2016]; CAD (multienzymatic protein with three functional domains: glutamine-dependent carbamoyl phosphate synthetase, aspartate transcarbamoylase and dihydroorotase) [Ruiz-Ramos 2016]
Protein in Pseudomonas fluorescens: studied in [Jacobson 1973, Adair 1978, Adair 1972]

References:
[Jacobson 1973] Jacobson, G.R.; Stark, G.R. Aspartate transcarbamylases (1973), The Enzymes, 3rd Ed. (Boyer, P. D. , ed. ), 9, 225-308.
[Rao 1979] Rao, G.S.J.; Savithri, H.S.; Seethalakshmi, S.; Rao, N.A. Plant aspartate transcarbamylase: an affinity chromatographic method for the purification of the enzyme from germinated seedings (1979), Anal. Biochem., 95, 401-405.
[Brabson 1975] Brabson, J.S.; Switzer, R.L. Purification and properties of Bacillus subtilis aspartate transcarbamylase (1975), J. Biol. Chem., 250, 8664-8669.
[Prasad 1984] Prasad, P.V.; Rao, N.A. Purification and regulation of aspartate transcarbamylase from germinated mung bean (Vigna radiata) seedlings (1984), J. Biosci., 6, 233-248.
[Savithri 1978] Savithri, H.S.; Vaidyanathan, C.S.; Rao, N.A. Plant aspartate transcarbamylase: kinetic properies of the enzyme from mung bean (Phaseolus aureus) seedlings (1978), Proc. Indian Acad. Sci. Sect. B, 87B, 81-94.
[Brabson 1985] Brabson, J.S.; Maurizi, M.R.; Switzer, R.L. Aspartate transcarbamylase from Bacillus subtilis (1985), Methods Enzymol., 113, 627-635.
[Chang 1978] Chang, T.Y.; Prescott, L.M.; Jones, M.E. Aspartate carbamyltransferase (Streptococcus faecalis) (1978), Methods Enzymol., 51, 41-50.
[Adair 1978] Adair, L.B.; Jones, M.E. Aspartate carbamyltransferase (Pseudomonas fluorescens) (1978), Methods Enzymol., 51, 51-58.
[Chang 1974a] Chang, T.Y.; Jones, M.E. Aspartate transcarbamylase from Streptococcus faecalis. Purification, properties, and nature of an allosteric activator site (1974), Biochemistry, 13, 629-638.
[Chang 1974b] Chang, T.Y.; Jones, M.E. Aspartate transcarbamylase from Streptococcus faecalis. Steady-state kinetic analysis (1974), Biochemistry, 13, 638-645.
[Achar 1974] Achar, B.S.; Savithri, H.S.; Vaidyanathan, C.S.; Rao, N.A. Studies on plant aspartate transcarbamylase. Purification and properties of the enzyme from mung-bean (Phaseolus aureus) seedlings (1974), Eur. J. Biochem., 47, 15-22.
[Ong 1972] Ong, B.L.; Jackson, J.F. Aspartate transcarbmoylase from Phaseolus aureus (1972), Biochem. J., 129, 571-581.
[Adair 1972] Adair, L.B.; Jones, M.E. Purification and characteristics of aspartate transcarbamylase from Pseudomonas fluorescens (1972), J. Biol. Chem., 247, 2308-2315.
[Purcarea 1994] Purcarea, C.; Erauso, G.; Prieur, D.; Herve, G. The catalytic and regulatory properties of aspartate transcarbamoylase from Pyrococcus abyssi, a new deep-sea hyperthermophilic archaeobacterium (1994), Microbiology, 140, 1967-1975.
[Baker 1995] Baker, D.P.; Aucoin, J.M.; Williams, M.K.; DeMello, L.A.; Kantrowitz, E.R. Overexpression and purification of the trimeric aspartate transcarbamoylase from Bacillus subtilis (1995), Protein Expr. Purif., 6, 679-684.
[Van Boxstael 2003] Van Boxstael, S.; Cunin, R.; Khan, S.; Maes, D. Aspartate transcarbamylase from the hyperthermophilic archaeon Pyrococcus abyssi: thermostability and 1.8 A resolution crystal structure of the catalytic subunit complexed with the bisubstrate analogue N-phosphonacetyl-L-aspartate (2003), J. Mol. Biol., 326, 203-216.
[Van Boxstael 2005] Van Boxstael, S.; Maes, D.; Cunin, R. Aspartate transcarbamylase from the hyperthermophilic archaeon Pyrococcus abyssi. Insights into cooperative and allosteric mechanisms (2005), Febs J., 272, 2670-2683.
[Harris 2011] Harris, K.M.; Cockrell, G.M.; Puleo, D.E.; Kantrowitz, E.R. Crystallographic snapshots of the complete catalytic cycle of the unregulated aspartate transcarbamoylase from Bacillus subtilis (2011), J. Mol. Biol., 411, 190-200.
[Purcarea 1999] Purcarea, C.; Evans, D.R.; Herve, G. Channeling of carbamoyl phosphate to the pyrimidine and arginine biosynthetic pathways in the deep sea hyperthermophilic archaeon Pyrococcus abyssi (1999), J. Biol. Chem., 274, 6122-6129.
[Ruiz-Ramos 2013] Ruiz-Ramos, A.; Lallous, N.; Grande-Garcia, A.; Ramon-Maiques, S. Expression, purification, crystallization and preliminary X-ray diffraction analysis of the aspartate transcarbamoylase domain of human CAD (2013), Acta Crystallogr. Sect. F, 69, 1425-1430.
[Lei 2020a] Lei, Z.; Wang, B.; Lu, Z.; Wang, N.; Tan, H.; Zheng, J.; Jia, Z. New regulatory mechanism-based inhibitors of aspartate transcarbamoylase for potential anticancer drug development (2020), FEBS J., 287, 3579-3599 .
[Ruiz-Ramos 2016] Ruiz-Ramos, A.; Velazquez-Campoy, A.; Grande-Garcia, A.; Moreno-Morcillo, M.; Ramon-Maiques, S. Structure and functional characterization of human aspartate transcarbamoylase, the target of the anti-tumoral drug PALA (2016), Structure, 24, 1081-1094 .